CACYBP (calcyclin binding protein)
Signalling relations curated in SPIKE. Organism: Homo sapiens.

Member of: Siah1-sip E3 ligase (complex)
Upstream: E2F4 activates (+) CACYBP by transcription regulation. CDTYPE:UNKNOWN_TRANSITION
CELLDESIGNER_TYPE: TRANSCRIPTIONGenerated from Curie catalysis cre1164 and reaction (re1164) [Calzone 2008, PMID 18319725]
Upstream: CAK activates (+) CACYBP by transcription regulation. CDTYPE:UNKNOWN_TRANSITION
CELLDESIGNER_TYPE: TRANSCRIPTIONGenerated from Curie catalysis re1164_c_s1327 and reaction () [Calzone 2008, PMID 18319725]
Interacts with: EPB41 (Y2H) [PMID 17145710, 17353931]; ARF6 (Y2H) [PMID 17145710]; CSH1 (Y2H) [PMID 17145710]; FTSJ1 (Y2H) [PMID 17145710, 17353931]; MCC (Y2H) [PMID 17145710]; TNIK (Y2H) [PMID 17145710]; EIF6 (Y2H) [PMID 17145710, 17353931]; IKBKE (Y2H) [PMID 17145710, 17353931]; PRKAB1 (Y2H) [PMID 17145710, 17353931]; S100A1 (IP) [PMID 16189514]; S100A6 (IP) [PMID 16189514]; HLA-B (Y2H) [PMID 17145710, 17353931]; NME2 (Y2H) [PMID 17145710, 17353931]; S100B (IP) [PMID 16189514]; S100P (IP) [PMID 16189514]; SIAH2 (IP) [PMID 11389839, 16713569]; SIAH1 (IP) [PMID 11389839, 16713569]; CNOT8 (IP) [PMID 17353931]; SKP1 (IP) [PMID 11389839, 16189514]; MPG (Y2H) [PMID 17145710, 17353931]; TFE3 (Y2H) [PMID 17145710]; TRAF6 (Y2H) [PMID 17145710, 17353931]; EIF1B (Y2H) [PMID 17145710]